A drug

## Properties
- Formula: (C24H40O20)n
- Source: Schizophyllum commune

## Efficacy
- Antineoplastic

The drug described above: Sizofiran (JAN/INN)
KEGG drug D01535

## Cross-references
- CAS: 9050-67-3
- PubChem: 7848598
- NIKKAJI: J356.751F
